(9Z,11E)-tetradeca-9,11-dien-1-ol (cpd32106) in ModelSEED biochemistry

formula C14H26O, charge 0, mass 210.359; SMILES CC/C=C/C=C\CCCCCCCCO; InChIKey ZKCFLTTYWFSLDK-ICWBMWKASA-N

Synonyms: (9Z,11E)-tetradeca-9,11-dienol

MetaCyc CPD-17805

Formed in:
- 2 NADPH + 2 H+ + (9Z,11E)-tetradec-9,11-dienoyl-CoA <=> 2 NADP + CoA + (9Z,11E)-tetradeca-9,11-dien-1-ol (rxn42497)
Consumed in:
- Acetyl-CoA + (9Z,11E)-tetradeca-9,11-dien-1-ol <=> CoA + (9Z,11E)-tetradeca-9,11-dien-1-yl acetate (rxn42081)